Gsk3b (MGI:MGI:1861437)
GO-CAM causal activity model. Organism: Mus musculus.

Annotated activities:
- Gsk3b has beta-catenin binding; input Ctnnb1 [physical interaction: PMID 12874278]
- Gsk3b acts causally upstream of or within axonogenesis [genetic interaction: PMID 18716223]
- Gsk3b acts causally upstream of or within negative regulation of neuron maturation [genetic interaction: PMID 23015435]
- Gsk3b acts causally upstream of or within positive regulation of axon extension (occurs in hippocampal neuron) [genetic interaction: PMID 24623780]
- Gsk3b acts causally upstream of or within myoblast fusion [direct assay: PMID 15282335]
- Gsk3b acts causally upstream of or within ER overload response [sequence orthology: GO_REF:0000008]
- Gsk3b acts causally upstream of or within Wnt signaling pathway [genetic interaction: PMID 23074275]
- Gsk3b acts causally upstream of or within positive regulation of protein export from nucleus [sequence orthology: GO_REF:0000008]
- Gsk3b acts causally upstream of or within negative regulation of neuron projection development [genetic interaction: PMID 23015435]
- Gsk3b acts causally upstream of or within protein localization to microtubule [genetic interaction: PMID 18716223]
- Gsk3b acts causally upstream of or within animal organ morphogenesis [mutant phenotype: PMID 10894547]
- Gsk3b acts causally upstream of or within re-entry into mitotic cell cycle [direct assay: PMID 12502791]
- Gsk3b acts causally upstream of or within myotube differentiation [genetic interaction: PMID 15282335]
- Gsk3b acts causally upstream of or within positive regulation of proteasomal ubiquitin-dependent protein catabolic process [genetic interaction: PMID 22660580]
- Gsk3b acts causally upstream of or within protein phosphorylation [genetic interaction: PMID 19141611]
- Gsk3b acts causally upstream of or within protein export from nucleus (occurs in regular ventricular cardiac myocyte; occurs in heart ventricle) [direct assay: PMID 11782539]
- Gsk3b acts causally upstream of or within regulation of cell growth [mutant phenotype: PMID 18824542]
- Gsk3b acts causally upstream of or within peptidyl-serine phosphorylation (input Ror2) [direct assay: PMID 17986005]
- Gsk3b acts causally upstream of or within positive regulation of peptidyl-threonine phosphorylation [direct assay: PMID 17986005]
- Gsk3b acts causally upstream of or within positive regulation of stem cell differentiation [mutant phenotype: PMID 22064483]
- Gsk3b acts causally upstream of or within peptidyl-serine phosphorylation [direct assay: PMID 17986005]
- Gsk3b acts causally upstream of or within negative regulation of apoptotic process [mutant phenotype: PMID 10894547]
- Gsk3b acts causally upstream of or within cell migration [genetic interaction: PMID 17986005]
- Gsk3b acts causally upstream of or within fat cell differentiation [direct assay: PMID 12502791]
- Gsk3b acts causally upstream of or within cellular response to hepatocyte growth factor stimulus [direct assay: PMID 21072211]
- Gsk3b acts causally upstream of or within canonical Wnt signaling pathway [genetic interaction: PMID 16815997]
- Gsk3b acts causally upstream of or within positive regulation of protein binding [direct assay: PMID 19141611]
- Gsk3b acts causally upstream of or within ER overload response (occurs in fibroblast) [direct assay: PMID 14744935]
- Gsk3b acts causally upstream of or within intracellular signal transduction [sequence orthology: PMID 14749367]
- Gsk3b acts causally upstream of or within regulation of neuron projection development [genetic interaction: PMID 24227739]
- Gsk3b acts causally upstream of or within positive regulation of transcription by RNA polymerase II (occurs in neuron; input Tbx6; input Dleu2) [mutant phenotype: PMID 23015435]
- Gsk3b acts causally upstream of or within negative regulation of cardiac muscle hypertrophy [direct assay: PMID 11782539]
- Gsk3b has p53 binding [sequence orthology: GO_REF:0000008]
- Gsk3b has protein binding; input Psen1 [physical interaction: PMID 12805290]
- Gsk3b has protein binding; input Btrc [physical interaction: PMID 19047045]
- Gsk3b has protein binding; input Frat1; occurs in embryonic stem cell [physical interaction: PMID 22064483]
- Gsk3b has protein binding; input Axin2 [physical interaction: PMID 9554852]
- Gsk3b has protein binding; input Csnk2a1 [physical interaction: PMID 12432063]
- Gsk3b has protein binding; input Disc1 [physical interaction: PMID 21471969]
- Gsk3b has protein binding; input Axin1 [physical interaction: PMID 18632848]
- Gsk3b has protein binding; input Sox9 [physical interaction: PMID 19047045]
- Gsk3b has protein kinase activity [direct assay: PMID 14730361]
- Gsk3b has protein serine/threonine kinase activity [sequence orthology: GO_REF:0000008]
- Gsk3b has protein serine/threonine kinase activity; input Ror2 [direct assay: PMID 17986005]
- Gsk3b has protein serine/threonine kinase activity; input Il1rl1 [direct assay: PMID 22660580]
- Gsk3b has protein serine/threonine kinase activity; input Srf; occurs in hippocampal neuron [mutant phenotype: PMID 24623780]
- Gsk3b has tau-protein kinase activity [direct assay: PMID 15192701]
Other statements:
- Gsk3b (located in cell body (part of neuron)) [direct assay: PMID 23015435]
- Gsk3b (located in cytoplasm) [sequence orthology: GO_REF:0000008]
- Gsk3b (located in cytosol) [direct assay: PMID 12502791]
- Gsk3b (located in dendritic shaft) [direct assay: PMID 12805290]
- Gsk3b (located in growth cone) [direct assay: PMID 12805290]
- Gsk3b (located in membrane-bounded organelle) [direct assay: PMID 12805290]
- Gsk3b (located in neuronal cell body) [direct assay: PMID 12805290]
- Gsk3b (located in nucleus (part of embryonic stem cell)) [direct assay: PMID 22064483]
- Gsk3b (located in nucleus) [direct assay: PMID 12502791]
- Gsk3b (located in postsynaptic density) [direct assay: PMID 17114649]
- Gsk3b (part of beta-catenin destruction complex) [direct assay: PMID 10318824]
- Gsk3b (part of ribonucleoprotein complex) [direct assay: PMID 21709260]